interferon gamma induced GTPase
KEGG ortholog K14140
Symbol: IGTP

## Pathways
* Toxoplasmosis (map05145)

## Genes in model organisms
* Mus musculus (house mouse): Igtp
* Rattus norvegicus (rat): Igtp

## References
* Bekpen C et al. The interferon-inducible p47 (IRG) GTPases in vertebrates: loss of the cell autonomous resistance mechanism in the human lineage. Genome Biol 6:R92 (2005) PMID:16277747
